CO2 (part 2 of 3)
KEGG compound C00011

Reactions:
- Glycine + 2 Acceptor <=> Hydrogen cyanide + CO2 + 2 Reduced acceptor (R05704, EC 1.4.99.5)
- Coenzyme M + Acetoacetate + NADP+ <=> 2-Oxopropyl-CoM + CO2 + NADPH + H+ (R05713, EC 1.8.1.5)
- Phytanoyl-CoA + 2-Oxoglutarate + Oxygen <=> 2-Hydroxyphytanoyl-CoA + Succinate + CO2 (R05722, EC 1.14.11.18)
- Leucocyanidin + 2-Oxoglutarate + Oxygen <=> Taxifolin + Succinate + CO2 + H2O (R05723, EC 1.14.20.4)
- 3-Sulfopyruvate <=> Sulfoacetaldehyde + CO2 (R05774, EC 4.1.1.79)
- 3-(4-Hydroxyphenyl)pyruvate + Oxygen <=> 4-Hydroxymandelate + CO2 (R05778, EC 1.13.11.46)
- N-Carbamoyl-L-amino acid + H2O <=> L-Amino acid + Ammonia + CO2 (R05782, EC 3.5.1.87)
- Cobalt-dihydro-precorrin 6 + 2 S-Adenosyl-L-methionine <=> Cobalt-precorrin 8 + 2 S-Adenosyl-L-homocysteine + CO2 (R05813)
- Polyneuridine aldehyde + H2O <=> 16-Epivellosimine + CO2 + Methanol (R05825, EC 3.1.1.78)
- O-Phospho-4-hydroxy-L-threonine + NAD+ <=> 3-Amino-2-oxopropyl phosphate + NADH + H+ + CO2 (R05837, EC 1.1.1.262)
- Desacetoxyvindoline + 2-Oxoglutarate + Oxygen <=> Deacetylvindoline + Succinate + CO2 (R05857, EC 1.14.11.20)
- 5-Hydroxyisourate + H+ + H2O <=> (R)(-)-Allantoin + CO2 (R06063)
- 5-Hydroxyisourate + H+ + H2O <=> (S)-Allantoin + CO2 (R06064)
- Gibberellin A12 + 2-Oxoglutarate + Oxygen <=> Gibberellin A15 open lactone + Succinate + CO2 (R06322, EC 1.14.11.12)
- Gibberellin A15 open lactone + 2-Oxoglutarate + Oxygen <=> Gibberellin A24 + Succinate + CO2 + H2O (R06323, EC 1.14.11.12)
- Gibberellin A24 <=> Gibberellin A9 + CO2 (R06326, EC 1.14.11.12)
- Gibberellin A36 <=> Gibberellin A4 + CO2 (R06327)
- Gibberellin A24 + 2-Oxoglutarate + Oxygen <=> Gibberellin A36 + Succinate + CO2 (R06335)
- Gibberellin A9 + 2-Oxoglutarate + Oxygen <=> Gibberellin A4 + Succinate + CO2 (R06336, EC 1.14.11.15)
- Gibberellin A9 + 2-Oxoglutarate + Oxygen <=> Gibberellin A51 + Succinate + CO2 (R06337, EC 1.14.11.13)
- Gibberellin A4 + 2-Oxoglutarate + Oxygen <=> Gibberellin A34 + Succinate + CO2 (R06338, EC 1.14.11.13)
- 5 Methylmalonyl-CoA + 2 Malonyl-CoA + (2S)-Ethylmalonyl-CoA + 7 NADPH + 7 H+ <=> 8 CoA + Tylactone + 8 CO2 + 3 H2O + 7 NADP+ (R06448)
- Malonyl-CoA + 6 Methylmalonyl-CoA + 6 NADPH + 6 H+ <=> 8,8a-Deoxyoleandolide + 7 CoA + 7 CO2 + H2O + 6 NADP+ (R06453)
- 5 (S)-Methylmalonyl-CoA + Malonyl-CoA + 5 NADPH + 5 H+ <=> 10-Deoxymethynolide + 6 CoA + 6 CO2 + 5 NADP+ + 2 H2O (R06458, EC 2.3.1.239)
- 6 (S)-Methylmalonyl-CoA + Malonyl-CoA + 5 NADPH + 5 H+ <=> Narbonolide + 7 CoA + 7 CO2 + 5 NADP+ + 2 H2O (R06459, EC 2.3.1.240)
- 2-Methylbutanoyl-CoA + 5 Methylmalonyl-CoA + 7 Malonyl-CoA + 9 NADPH + 9 H+ <=> 6,8a-Seco-6,8a-deoxy-5-oxoavermectin ''2a'' aglycone + 12 CO2 + 13 CoA + 5 H2O + 9 NADP+ (R06480)
- 2-Methylbutanoyl-CoA + 5 Methylmalonyl-CoA + 7 Malonyl-CoA + 9 NADPH + 9 H+ <=> 6,8a-Seco-6,8a-deoxy-5-oxoavermectin ''1a'' aglycone + 12 CO2 + 13 CoA + 6 H2O + 9 NADP+ (R06481)
- 2-Methylpropanoyl-CoA + 5 Methylmalonyl-CoA + 7 Malonyl-CoA + 9 NADPH + 9 H+ <=> 6,8a-Seco-6,8a-deoxy-5-oxoavermectin ''2b'' aglycone + 12 CO2 + 13 CoA + 5 H2O + 9 NADP+ (R06482)
- 2-Methylpropanoyl-CoA + 5 Methylmalonyl-CoA + 7 Malonyl-CoA + 9 NADPH + 9 H+ <=> 6,8a-Seco-6,8a-deoxy-5-oxoavermectin ''1b'' aglycone + 12 CO2 + 13 CoA + 6 H2O + 9 NADP+ (R06483)
- Acetyl-CoA + 2 Malonyl-CoA <=> Triacetate lactone + 3 CoA + 2 CO2 (R06510)
- L-Threonine O-3-phosphate <=> D-1-Aminopropan-2-ol O-phosphate + CO2 (R06530, EC 4.1.1.81)
- Dihydromyricetin + 2-Oxoglutarate + Oxygen <=> Myricetin + Succinate + CO2 + H2O (R06539, EC 1.14.20.6)
- cis-3,4-Leucopelargonidin + 2-Oxoglutarate + Oxygen <=> Dihydrokaempferol + Succinate + CO2 + H2O (R06540, EC 1.14.20.4)
- Pentahydroxyflavanone + 2-Oxoglutarate + Oxygen <=> Tricetin + Succinate + CO2 + H2O (R06551, EC 1.14.20.5)
- p-Coumaroyl-CoA + 3 Malonyl-CoA + NADPH + H+ <=> Isoliquiritigenin + 4 CoA + 3 CO2 + NADP+ + H2O (R06568, EC 2.3.1.170)
- 5-Hydroxy-2-oxo-4-ureido-2,5-dihydro-1H-imidazole-5-carboxylate <=> (S)-Allantoin + CO2 (R06604, EC 4.1.1.97)
- 5-Hydroxy-2-oxo-4-ureido-2,5-dihydro-1H-imidazole-5-carboxylate + H+ <=> (R)(-)-Allantoin + CO2 (R06605)
- 3-Cyano-L-alanine <=> 3-Aminopropiononitrile + CO2 (R06614, EC 4.1.1.-)
- 4 Malonyl-CoA <=> 3,5-Dihydroxyphenylacetyl-CoA + 3 CoA + 4 CO2 + H2O (R06625, EC 2.3.1.246)
- 3-(4-Hydroxyphenyl)pyruvate + Oxygen <=> (S)-4-Hydroxymandelate + CO2 (R06632, EC 1.13.11.46)
- Acetyl-CoA + 7 Malonyl-CoA + Acyl-carrier protein <=> 3,5,7,9,11,13,15-Heptaoxo-hexadecanoyl-[acp] + 7 CO2 + 7 CoA (R06635, EC 2.3.1.-)
- Butanoyl-CoA + 7 Malonyl-CoA + Acyl-carrier protein <=> 3,5,7,9,11,13,15-Heptaoxo-octadecanoyl-[acp] + 7 CO2 + 7 CoA (R06637, EC 2.3.1.-)
- Malonamoyl-CoA + 8 Malonyl-CoA + Acyl-carrier protein <=> 18-Carbamoyl-3,5,7,9,11,13,15,17-octaoxooctadecanoyl-[acp] + 8 CO2 + 9 CoA (R06641, EC 2.3.1.-)
- 10 Malonyl-CoA + Acyl-carrier protein <=> 3,5,7,9,11,13,15,17,19-Nonaoxo-eicosanoyl-[acp] + 10 CO2 + 10 CoA (R06643, EC 2.3.1.235, 2.3.1.-)
- Propanoyl-CoA + 9 Malonyl-CoA + Acyl-carrier protein <=> 3,5,7,9,11,13,15,17,19-Nonaoxo-henicosanoyl-[acp] + 9 CO2 + 9 CoA (R06644, EC 2.3.1.-)
- Butanoyl-CoA + 9 Malonyl-CoA + Acyl-carrier protein <=> 3,5,7,9,11,13,15,17,19-Nonaoxo-docosanoyl-[acp] + 9 CO2 + 9 CoA (R06645, EC 2.3.1.-)
- 10-Carboxy-13-deoxycarminomycin <=> 13-Deoxycarminomycin + CO2 (R06686)
- 4-(1-Methyl-2-pyrrolidinyl)-3-oxobutanoate <=> Hygrine + CO2 (R06732)
- 3-Dimethylallyl-4-hydroxyphenylpyruvate + Oxygen <=> 3-Dimethylallyl-4-hydroxymandelic acid + CO2 (R06758, EC 1.13.11.83)
- 3-Dimethylallyl-4-hydroxymandelic acid + Oxygen <=> 3-Dimethylallyl-4-hydroxybenzoate + CO2 + H2O (R06759, EC 1.13.12.23)
- Nicotinate + 3,6-Dihydropyridine <=> Anatabine + CO2 (R06779)
- 2-Aminomalonate semialdehyde <=> Aminoacetaldehyde + CO2 (R06830, EC 1.1.1.276, 1.1.1.387)
- 3-Hexaprenyl-4-hydroxy-5-methoxybenzoate <=> 2-Hexaprenyl-6-methoxyphenol + CO2 (R06866, EC 4.1.1.130)
- Coproporphyrinogen III + 2 S-Adenosyl-L-methionine <=> Protoporphyrinogen IX + 2 CO2 + 2 L-Methionine + 2 5'-Deoxyadenosine (R06895, EC 1.3.98.3)
- 3-Methylsalicylate + Oxygen + NADH + H+ <=> 2,3-Dihydroxytoluene + NAD+ + CO2 + H2O (R06915, EC 1.14.13.1)
- 2-Hydroxyisophthalic acid <=> Salicylate + CO2 (R06925, EC 4.1.1.-)
- 4-Hydroxymethylsalicylate + Oxygen + NADH + H+ <=> 4-Hydroxymethylcatechol + NAD+ + H2O + CO2 (R06936, EC 1.14.13.1)
- 4-Methylsalicylate + Oxygen + NADH + H+ <=> 4-Methylcatechol + NAD+ + H2O + CO2 (R06939, EC 1.14.13.1)
- 3-Oxopropanoate <=> Acetaldehyde + CO2 (R06973, EC 4.2.1.155, 4.1.1.-)
- 3-Dehydro-L-gulonate 6-phosphate + H+ <=> L-Xylulose 5-phosphate + CO2 (R07125, EC 4.1.1.85)
- Oplophorus luciferin + Oxygen <=> Oxidized Oplophorus luciferin + hn + CO2 (R07128, EC 1.13.12.13)
- 3beta-Hydroxy-4beta-methyl-5alpha-cholest-7-ene-4alpha-carboxylate + NADP+ <=> 4alpha-Methyl-5alpha-cholest-7-en-3-one + CO2 + NADPH + H+ (R07149, EC 1.1.1.170)
- CO + H2O + 2 Oxidized ferredoxin <=> CO2 + 2 Reduced ferredoxin + 2 H+ (R07157, EC 1.2.7.4)
- 3-Methyl-2-oxobutanoic acid + CoA + 2 Oxidized ferredoxin <=> 2-Methylpropanoyl-CoA + CO2 + 2 Reduced ferredoxin + H+ (R07160, EC 1.2.7.7)
- Indolepyruvate + CoA + Oxidized ferredoxin <=> S-2-(Indol-3-yl)acetyl-CoA + CO2 + Reduced ferredoxin (R07161, EC 1.2.7.8)
- Gibberellin A44 + 2-Oxoglutarate + Oxygen <=> Gibberellin A19 + Succinate + CO2 (R07184, EC 1.14.11.12)
- 2'-Deoxymugineic acid + 2-Oxoglutarate + Oxygen <=> Mugineic acid + Succinate + CO2 (R07185, EC 1.14.11.24)
- Mugineic acid + 2-Oxoglutarate + Oxygen <=> 3-Epihydroxymugineic acid + Succinate + CO2 (R07186, EC 1.14.11.25)
- 2'-Deoxymugineic acid + 2-Oxoglutarate + Oxygen <=> 3-Epihydroxy-2'-deoxymugineic acid + Succinate + CO2 (R07187, EC 1.14.11.25)
- N,N-Dihydroxy-L-tyrosine <=> (E)-4-Hydroxyphenylacetaldehyde oxime + CO2 + H2O (R07190, EC 1.14.14.36)
- 1-Aminocyclopropane-1-carboxylate + Ascorbate + Oxygen <=> Ethylene + Cyanide ion + Dehydroascorbate + CO2 + 2 H2O (R07214, EC 1.14.17.4)
- 3 Malonyl-CoA + N-Methylanthraniloyl-CoA <=> 4 CoA + 1,3-Dihydroxy-N-methylacridone + 3 CO2 + H2O (R07250, EC 2.3.1.159)
- 9 Malonyl-CoA + 11 NADPH + 10 H+ + S-Adenosyl-L-methionine + Acyl-carrier protein <=> Dihydromonacolin L-[acyl-carrier protein] + 9 CoA + 9 CO2 + 11 NADP+ + S-Adenosyl-L-homocysteine + 6 H2O (R07251, EC 2.3.1.161)
- Acetyl-CoA + 3 Malonyl-CoA + NADPH + H+ <=> 6-Methylsalicylate + 4 CoA + 3 CO2 + NADP+ + H2O (R07253, EC 2.3.1.165)
- 4-Hydroxyphenylacetate + H+ <=> 4-Cresol + CO2 (R07312, EC 4.1.1.83)
- D-Dopachrome <=> 5,6-Dihydroxyindole + CO2 (R07313, EC 4.1.1.84)
- Carbamate <=> Ammonia + CO2 (R07316, EC 3.5.1.110, 3.5.1.139)
- (2S)-Flavanone + 2-Oxoglutarate + Oxygen <=> (2R,3R)-Dihydroflavonol + Succinate + CO2 (R07329, EC 1.14.11.9)
- Leucocyanidin + 2-Oxoglutarate + Oxygen <=> cis-Dihydroquercetin + Succinate + CO2 + H2O (R07366, EC 1.14.20.4)
- Flavanone + 2-Oxoglutarate + Oxygen <=> Flavone + Succinate + CO2 + H2O (R07367, EC 1.14.20.5)
- Dihydroflavonol + 2-Oxoglutarate + Oxygen <=> Flavonol + Succinate + CO2 + H2O (R07368, EC 1.14.20.6)
- (7R)-7-(5-Carboxy-5-oxopentanoyl)aminocephalosporinate + Hydrogen peroxide <=> (7R)-7-(4-Carboxybutanamido)cephalosporanate + CO2 + H2O (R07401)
- 2-Amino-3-oxo-4-phosphonooxybutyrate <=> 3-Amino-2-oxopropyl phosphate + CO2 (R07406, EC 1.1.1.262)
- 4alpha-Methylzymosterol-4-carboxylate + NADP+ <=> 3-Keto-4-methylzymosterol + NADPH + H+ + CO2 (R07494, EC 1.1.1.170)
- Phytyl diphosphate + Homogentisate <=> 2-Methyl-6-phytylquinol + Diphosphate + CO2 (R07500, EC 2.5.1.115)
- 3-Methyl-2-oxobutanoic acid + Thiamin diphosphate <=> 2-Methyl-1-hydroxypropyl-ThPP + CO2 (R07599, EC 1.2.4.4)
- 4-Methyl-2-oxopentanoate + Thiamin diphosphate <=> 3-Methyl-1-hydroxybutyl-ThPP + CO2 (R07601, EC 1.2.4.4)
- (S)-3-Methyl-2-oxopentanoic acid + Thiamin diphosphate <=> 2-Methyl-1-hydroxybutyl-ThPP + CO2 (R07603, EC 1.2.4.4)
- L-2,4-Diaminobutanoate <=> 1,3-Diaminopropane + CO2 (R07650, EC 4.1.1.86)
- UDP-glucuronate + NAD+ <=> UDP-L-Ara4O + CO2 + NADH + H+ (R07658, EC 1.1.1.305)
- Liquiritigenin + 2-Oxoglutarate + Oxygen <=> 7,4'-Dihydroxyflavone + Succinate + CO2 + H2O (R07712, EC 1.14.20.5)
- Malonyl-CoA + Palmitoyl-CoA <=> 3-Oxostearoyl-CoA + CoA + CO2 (R07758, EC 2.3.1.199)
- Hexadecanoyl-[acp] + Malonyl-[acyl-carrier protein] <=> 3-Oxostearoyl-[acp] + Acyl-carrier protein + CO2 (R07762, EC 2.3.1.179, 2.3.1.199)
- Cobalt-dihydro-precorrin 6 + S-Adenosyl-L-methionine <=> Cobalt-precorrin 7 + S-Adenosyl-L-homocysteine + CO2 (R07774, EC 2.1.1.196)
- 2,3,6-Trihydroxypyridine + Oxygen + H+ <=> Maleamate + 2 H+ + CO2 (R07949)
- 1,3,7-Trimethyluric acid + Oxygen + 2 H2O <=> 3,6,8-Trimethylallantoin + CO2 + Hydrogen peroxide (R07981, EC 1.7.3.3)
- 2,6-Dihydroxynicotinate + H2O + Oxygen <=> Maleamate + CO2 + Formate (R07983)
- Cinnamoyl-CoA + 3 Malonyl-CoA <=> Pinocembrin chalcone + 4 CoA + 3 CO2 (R07987, EC 2.3.1.74)
- Caffeoyl-CoA + 3 Malonyl-CoA <=> Eriodictyol chalcone + 4 CoA + 3 CO2 (R07988, EC 2.3.1.74)
- Feruloyl-CoA + 3 Malonyl-CoA <=> Homoeriodictyol chalcone + 4 CoA + 3 CO2 (R07989, EC 2.3.1.74)
- Pinocembrin + 2-Oxoglutarate + Oxygen <=> Pinobanksin + Succinate + CO2 (R07993, EC 1.14.11.9)
- Liquiritigenin + 2-Oxoglutarate + Oxygen <=> Garbanzol + Succinate + CO2 (R07996, EC 1.14.11.9)
- Butin + 2-Oxoglutarate + Oxygen <=> Fustin + Succinate + CO2 (R07997, EC 1.14.11.9)
- Ectoine + 2-Oxoglutarate + Oxygen <=> 5-Hydroxyectoine + Succinate + CO2 (R08050, EC 1.14.11.55)
- Pinocembrin + 2-Oxoglutarate + Oxygen <=> Chrysin + Succinate + CO2 + H2O (R08081, EC 1.14.20.5)
- Pinobanksin + 2-Oxoglutarate + Oxygen <=> Galangin + Succinate + CO2 + H2O (R08082, EC 1.14.20.6)
- 3-Fluorocyclohexadiene-cis,cis-1,2-diol-1-carboxylate + NAD+ <=> 3-Fluorocatechol + NADH + CO2 + H+ (R08111, EC 1.3.1.25)
- 5-Fluorocyclohexadiene-cis,cis-1,2-diol-1-carboxylate + NAD+ <=> 4-Fluorocatechol + NADH + CO2 + H+ (R08112, EC 1.3.1.25)
- 4-Fluorocyclohexadiene-cis,cis-1,2-diol-1-carboxylate + NAD+ <=> 4-Fluorocatechol + NADH + CO2 + H+ (R08113, EC 1.3.1.25)
- L-Tryptophan + 2 [Reduced NADPH---hemoprotein reductase] + 2 Oxygen <=> Indole-3-acetaldehyde oxime + 2 [Oxidized NADPH---hemoprotein reductase] + CO2 + 3 H2O (R08160, EC 1.14.14.156)
- Isochorismate + 2-Oxoglutarate <=> 2-Succinyl-5-enolpyruvyl-6-hydroxy-3-cyclohexene-1-carboxylate + CO2 (R08165, EC 2.2.1.9)
- (-)-threo-Iso(homo)2-citrate + NAD+ <=> 2-Oxopimelate + CO2 + NADH + H+ (R08214, EC 1.1.1.-)
- (-)-threo-Iso(homo)3-citrate + NAD+ <=> 2-Oxosuberate + CO2 + NADH + H+ (R08215, EC 1.1.1.-)
- Capecitabine + H2O <=> 5'-Deoxy-5-fluorocytidine + 1-Pentanol + CO2 (R08220, EC 3.1.1.1)
- alpha-Fluoro-beta-ureidopropionic acid + H2O <=> alpha-Fluoro-beta-alanine + CO2 + Ammonia (R08228, EC 3.5.1.6)
- Felbamate + H2O <=> 2-Phenyl-1,3-propanediol monocarbamate + CO2 + Ammonia (R08305)
- 3-Carbamoyl-2-phenylpropionaldehyde <=> Atropaldehyde + CO2 + Ammonia (R08308)
- 2-Oxosuberate <=> 7-Oxoheptanoic acid + CO2 (R08328)
- 4-(1-Methyl-2-pyrrolidinyl)-3-oxobutanoate + 1-Methylpyrrolinium <=> Cuscohygrine + CO2 + H+ (R08427)
- 2-Oxoglutarate + CoA + NAD+ <=> Succinyl-CoA + CO2 + NADH + H+ (R08549, EC 1.2.1.105)
- 4-Methyl-2-oxopentanoate + CoA + 2 Oxidized ferredoxin <=> 3-Methylbutanoyl-CoA + CO2 + 2 Reduced ferredoxin + H+ (R08566, EC 1.2.7.7)
- (S)-3-Methyl-2-oxopentanoic acid + CoA + 2 Oxidized ferredoxin <=> (S)-2-Methylbutanoyl-CoA + CO2 + 2 Reduced ferredoxin + H+ (R08567, EC 1.2.7.7)
- 5-Hydroxymethyluracil + 2-Oxoglutarate + Oxygen <=> Uracil 5-carbaldehyde + Succinate + CO2 + H2O (R08610, EC 1.14.11.6)
- Uracil 5-carbaldehyde + 2-Oxoglutarate + Oxygen <=> Uracil 5-carboxylate + Succinate + CO2 (R08611, EC 1.14.11.6)
- 3-(2'-Methylthio)ethylmalic acid + NAD+ <=> 2-Oxo-5-methylthiopentanoic acid + CO2 + NADH + H+ (R08621, EC 1.1.1.-)
- 3-(3'-Methylthio)propylmalic acid + NAD+ <=> 2-Oxo-6-methylthiohexanoic acid + CO2 + NADH + H+ (R08625, EC 1.1.1.-)
- 3-(4'-Methylthio)butylmalic acid + NAD+ <=> 2-Oxo-7-methylthioheptanoic acid + CO2 + NADH + H+ (R08629, EC 1.1.1.-)
- 3-(5'-Methylthio)pentylmalic acid + NAD+ <=> 2-Oxo-8-methylthiooctanoic acid + CO2 + NADH + H+ (R08636, EC 1.1.1.-)
- 3-(6'-Methylthio)hexylmalic acid + NAD+ <=> 2-Oxo-9-methylthiononanoic acid + CO2 + NADH + H+ (R08642, EC 1.1.1.-)
- 3-(7'-Methylthio)heptylmalic acid + NAD+ <=> 2-Oxo-10-methylthiodecanoic acid + CO2 + NADH + H+ (R08646, EC 1.1.1.-)
- Pyruvate + 2-Oxobutanoate <=> (S)-2-Aceto-2-hydroxybutanoate + CO2 (R08648, EC 2.2.1.6)
- L-Phenylalanine + 2 Oxygen + 2 [Reduced NADPH---hemoprotein reductase] <=> (Z)-Phenylacetaldehyde oxime + 2 [Oxidized NADPH---hemoprotein reductase] + CO2 + 3 H2O (R08652, EC 1.14.14.40)
- L-Homophenylalanine + 2 Oxygen + 2 NADPH + 2 H+ <=> 3-Phenylpropionaldoxim + 2 NADP+ + CO2 + 3 H2O (R08655, EC 1.14.13.-)
- L-Valine + 2 Oxygen + 2 [Reduced NADPH---hemoprotein reductase] <=> (E)-2-Methylpropanal oxime + 2 [Oxidized NADPH---hemoprotein reductase] + CO2 + 3 H2O (R08663, EC 1.14.14.38)
- L-Leucine + 2 Oxygen + 2 NADPH + 2 H+ <=> 3-Methylbutyraldehyde oxime + 3 H2O + 2 NADP+ + CO2 (R08664, EC 1.14.13.-)
- Homomethionine + 2 [Reduced NADPH---hemoprotein reductase] + 2 Oxygen <=> 4-Methylthiobutanaldoxime + 2 [Oxidized NADPH---hemoprotein reductase] + CO2 + 3 H2O (R08665, EC 1.14.14.42)
- Dihomomethionine + 2 [Reduced NADPH---hemoprotein reductase] + 2 Oxygen <=> 5-Methylthiopentanaldoxime + 2 [Oxidized NADPH---hemoprotein reductase] + CO2 + 3 H2O (R08670, EC 1.14.14.42)
- Trihomomethionine + 2 [Reduced NADPH---hemoprotein reductase] + 2 Oxygen <=> 6-Methylthiohexanaldoxime + 2 [Oxidized NADPH---hemoprotein reductase] + CO2 + 3 H2O (R08672, EC 1.14.14.42)
- Tetrahomomethionine + 2 [Reduced NADPH---hemoprotein reductase] + 2 Oxygen <=> 7-Methylthioheptanaldoxime + 2 [Oxidized NADPH---hemoprotein reductase] + CO2 + 3 H2O (R08673, EC 1.14.14.42)
- Pentahomomethionine + 2 [Reduced NADPH---hemoprotein reductase] + 2 Oxygen <=> 8-Methylthiooctanaldoxime + 2 [Oxidized NADPH---hemoprotein reductase] + CO2 + 3 H2O (R08674, EC 1.14.14.42)
- Hexahomomethionine + 2 [Reduced NADPH---hemoprotein reductase] + 2 Oxygen <=> 9-Methylthiononanaldoxime + 2 [Oxidized NADPH---hemoprotein reductase] + CO2 + 3 H2O (R08675, EC 1.14.14.42)
- 3-Alkylmalic acid <=> Aliphatic oxo acid + CO2 (R08682, EC 1.1.1.-)
- Amino acid + 2 Oxygen + 2 NADPH + 2 H+ <=> Aldoxime + 2 NADP+ + 3 H2O + CO2 (R08684, EC 1.14.13.-)
- 6-Hydroxynicotinate + NADH + Oxygen + H+ <=> 2,5-Dihydroxypyridine + NAD+ + CO2 + H2O (R08764, EC 1.14.13.114)
- 3-Methoxy-4-hydroxy-5-polyprenylbenzoate <=> 2-Polyprenyl-6-methoxyphenol + CO2 (R08772, EC 4.1.1.130, 4.1.1.-)
- Homogentisate + all-trans-Nonaprenyl diphosphate <=> 2-Methyl-6-solanyl-1,4-benzoquinol + Diphosphate + CO2 (R08782, EC 2.5.1.117)
- p-Coumaroyl-CoA + Malonyl-CoA + Hexanoyl-CoA + H2O <=> 1-(4-Hydroxyphenyl)-1-decene-3,5-dione + 3 CoA + 2 CO2 (R08796)
- Feruloyl-CoA + Malonyl-CoA + Hexanoyl-CoA + H2O <=> 1-Dehydro-[6]-gingerdione + 3 CoA + 2 CO2 (R08797)
- p-Coumaroyl-CoA + Malonyl-CoA <=> p-Coumaroyl-diketide-CoA + CoA + CO2 (R08805, EC 2.3.1.218)
- Feruloyl-CoA + Malonyl-CoA <=> Feruloyl-diketide-CoA + CoA + CO2 (R08806, EC 2.3.1.218)
- p-Coumaroyl-diketide-CoA + p-Coumaroyl-CoA + H2O <=> Bisdemethoxycurcumin + 2 CoA + CO2 (R08807, EC 2.3.1.219)
- p-Coumaroyl-diketide-CoA + Feruloyl-CoA + H2O <=> Demethoxycurcumin + 2 CoA + CO2 (R08808, EC 2.3.1.217)
- Feruloyl-diketide-CoA + p-Coumaroyl-CoA + H2O <=> Demethoxycurcumin + 2 CoA + CO2 (R08809, EC 2.3.1.219)
- Feruloyl-diketide-CoA + Feruloyl-CoA + H2O <=> Curcumin + 2 CoA + CO2 (R08810, EC 2.3.1.217)
- Carboxyphosphonopyruvate <=> 3-(Hydrohydroxyphosphoryl)pyruvate + CO2 (R08869, EC 2.7.8.23)
- gamma-L-Glutamyl-[acp] <=> 4-Aminobutyryl-[acp] + CO2 (R08907, EC 4.1.1.95)
- DIBOA-glucoside + 2-Oxoglutarate + Oxygen <=> TRIBOA-glucoside + Succinate + CO2 (R08972, EC 1.14.11.59)
- Pheophorbide a + H2O <=> Pyropheophorbide a + Methanol + CO2 (R08974, EC 3.1.1.82)
- C-13(2)-Carboxypyropheophorbide a <=> Pyropheophorbide a + CO2 (R08976, EC 3.1.1.82)
- Chlorophyllide + H2O <=> 8-Ethyl-12-methyl-3-vinylbacteriochlorophyllide d + Methanol + CO2 (R09061, EC 3.1.1.100)
- Carboxyspermidine <=> Spermidine + CO2 (R09081, EC 4.1.1.96)
- Carboxynorspermidine <=> Norspermidine + CO2 (R09082, EC 4.1.1.96)
- Benzoate + Pyruvate <=> Pyruvophenone + CO2 (R09088)
- Formate <=> CO2 (R09094)
- 2,4-Dichloro-3-oxoadipate <=> CO2 (R09139)
- Trichloroacetate <=> CO2 (R09158)
- Phenanthrene-4,5-dicarboxylate <=> Phenanthrene-4-carboxylate + CO2 (R09164, EC 4.1.1.-)
- cis-3,4-Phenanthrenedihydrodiol-4-carboxylate <=> Phenanthrene-3,4-diol + CO2 (R09166, EC 1.3.-.-)
- 4,5-Chrysenedicarboxylate <=> 4-Chrysenecarboxylate + CO2 (R09207, EC 4.1.1.-)
- 4,5-Chrysenedicarboxylate <=> 5-Chrysenecarboxylate + CO2 (R09208, EC 4.1.1.-)
- 8 Malonyl-CoA + Acyl-carrier protein <=> 3,5,7,9,11,13,15-Heptaoxo-hexadecanoyl-[acp] + 8 CO2 + 8 CoA (R09258, EC 2.3.1.-)
- 5-Carboxyvanillic acid <=> Vanillate + CO2 (R09278)
- (2S)-Ethylmalonyl-CoA + NADP+ <=> Crotonoyl-CoA + CO2 + NADPH + H+ (R09291, EC 1.3.1.85)
- Methyl-Co(III) corrinoid protein + CoA + CO2 + Reduced ferredoxin <=> Acetyl-CoA + Co(I) corrinoid protein + H2O + Oxidized ferredoxin (R09317, EC 1.2.7.4, 2.3.1.169)
- 15-Demethoxy-epsilon-rhodomycin + Oxygen + 2 Glutathione <=> beta-Rhodomycin + CO2 + H2O + Glutathione disulfide (R09338)
- 2,3-Dehydro-UWM6 + L-Isoleucine <=> Jadomycin A + CO2 + H2O (R09344)
- Premithramycin B + NADPH + H+ + Oxygen <=> Mithramycin DK + NADP+ + CO2 (R09353, EC 1.14.13.-)
- L-Arginine + 2-Oxoglutarate + Oxygen <=> beta-Hydroxyarginine + Succinate + CO2 (R09363, EC 1.14.11.41)
- Codeine + 2-Oxoglutarate + Oxygen <=> Morphine + Formaldehyde + Succinate + CO2 (R09402, EC 1.14.11.32)
- L-Isoleucine + 2 Oxygen + 2 [Reduced NADPH---hemoprotein reductase] <=> (E)-2-Methylbutanal oxime + 2 [Oxidized NADPH---hemoprotein reductase] + CO2 + 3 H2O (R09403, EC 1.14.14.39)
- Malonyl-CoA + Acyl-CoA <=> 3-Oxoacyl-CoA + CoA + CO2 (R09419, EC 2.3.1.199)
- Formate + Oxidized hydrogenase <=> CO2 + Reduced hydrogenase (R09481, EC 1.17.98.4)
- Malonyl-[acyl-carrier protein] <=> Acetyl-[acyl-carrier protein] + CO2 (R09482, EC 4.1.1.124, 4.1.1.87)
- Malonate <=> Acetate + CO2 (R09483, EC 4.1.1.88)
- Oxalate + 2 Oxidized ferredoxin <=> 2 CO2 + 2 Reduced ferredoxin + 2 H+ (R09486, EC 1.2.7.10)
- Indole-3-carboxylate <=> Indole + CO2 (R09488, EC 4.1.1.92)
- Formate + Quinone <=> CO2 + Hydroquinone (R09494, EC 1.17.5.3)
- Carboxybiotinyl-[protein] + H+ <=> Biotinyl-[protein] + CO2 (R09509, EC 7.2.4.1)
- Protein N6,N6-dimethyl-L-lysine + 2-Oxoglutarate + Oxygen <=> Protein N6-methyl-L-lysine + Succinate + Formaldehyde + CO2 (R09510, EC 1.14.11.27, 1.14.11.65)
- Protein N6-methyl-L-lysine + 2-Oxoglutarate + Oxygen <=> Protein lysine + Succinate + Formaldehyde + CO2 (R09511, EC 1.14.11.27, 1.14.11.65)
- Acetyl-CoA + Malonyl-CoA <=> Acetoacetyl-CoA + CoA + CO2 (R09527, EC 2.3.1.194)
- Salicylate <=> Phenol + CO2 (R09539, EC 4.1.1.91)
- 3,4-Bis(7-chloroindol-3-yl)pyrrole-2,5-dicarboxylate + 4 Oxygen + 4 NADH + 4 H+ <=> Dichloroarcyriaflavin A + 2 CO2 + 6 H2O + 4 NAD+ (R09567, EC 1.13.12.17)
- L-Proline + 2-Oxoglutarate + Oxygen <=> cis-3-Hydroxy-L-proline + Succinate + CO2 (R09572, EC 1.14.11.28)
- L-Phenylalanine + 2 Oxygen + 2 [Reduced NADPH---hemoprotein reductase] <=> (E)-Phenylacetaldoxime + 2 [Oxidized NADPH---hemoprotein reductase] + CO2 + 3 H2O (R09578, EC 1.14.14.40)
- N,N-Dihydroxy-L-phenylalanine <=> (E)-Phenylacetaldoxime + CO2 + H2O (R09581, EC 1.14.14.40)
- N,N-Dihydroxy-L-tryptophan <=> Indole-3-acetaldehyde oxime + CO2 + H2O (R09585, EC 1.14.14.156)
- 3 Malonyl-CoA + Benzoyl-CoA <=> 4 CoA + 3,5-Dihydroxybiphenyl + 4 CO2 (R09621, EC 2.3.1.177)
- 2-Oxoglutarate + Oxygen <=> Ethylene + 3 CO2 + H2O (R09784, EC 1.13.12.19)
- L-Arginine + 2-Oxoglutarate + Oxygen <=> L-Glutamate 5-semialdehyde + Guanidine + Succinate + CO2 (R09785, EC 1.14.20.7)
- Pyrrole-2-carboxylate <=> Pyrrole + CO2 (R09794, EC 4.1.1.93)
- 1-Hydroxy-2-naphthoate + NADPH + H+ + Oxygen <=> Naphthalene-1,2-diol + NADP+ + H2O + CO2 (R09818, EC 1.14.13.135)
- (Z)-3-Ureidoacrylate peracid + H2O <=> (Z)-3-Peroxyaminoacrylate + CO2 + Ammonia (R09948, EC 3.5.1.110)
- (Z)-2-Methylureidoacrylate peracid + H2O <=> (Z)-2-Methylperoxyaminoacrylate + CO2 + Ammonia (R09950, EC 3.5.1.110)
- (2S)-Ethylmalonyl-CoA <=> Butanoyl-CoA + CO2 (R09958, EC 4.1.1.94)
- 2,3-Epoxymenaquinone + Gla protein + H2O <=> Menaquinol + Gla protein precursor + CO2 + Oxygen (R09991, EC 4.1.1.90)
- N,N-Dihydroxy-L-isoleucine <=> (E)-2-Methylbutanal oxime + CO2 + H2O (R10029, EC 1.14.14.38, 1.14.14.39)
- N,N-Dihydroxy-L-valine <=> (E)-2-Methylpropanal oxime + CO2 + H2O (R10033, EC 1.14.14.38, 1.14.14.39)
- (2R,3S)-3-Isopropylmalate + NAD+ <=> 4-Methyl-2-oxopentanoate + CO2 + NADH + H+ (R10052, EC 1.1.1.85)
- Protein N6,N6-dimethyl-L-lysine + 2 2-Oxoglutarate + 2 Oxygen <=> Protein lysine + 2 Succinate + 2 Formaldehyde + 2 CO2 (R10056, EC 1.14.11.27, 1.14.11.65)
- Cyanate + HCO3- + H+ <=> Ammonia + 2 CO2 (R10079, EC 4.2.1.104)
- 2-Oxoglutarate + L-Arginine + Oxygen <=> Succinate + CO2 + 5-Hydroxy-L-arginine (R10081, EC 1.14.20.7)
- HCO3- + H+ <=> CO2 + H2O (R10092, EC 4.2.1.1)
- Malonyl-[acp] methyl ester + Malonyl-[acyl-carrier protein] <=> 3-Ketoglutaryl-[acp] methyl ester + CO2 + Acyl-carrier protein (R10115, EC 2.3.1.179, 2.3.1.41)
- Glutaryl-[acp] methyl ester + Malonyl-[acyl-carrier protein] <=> 3-Ketopimeloyl-[acp] methyl ester + CO2 + Acyl-carrier protein (R10119, EC 2.3.1.179, 2.3.1.41)
- Pimeloyl-[acyl-carrier protein] + L-Alanine <=> 8-Amino-7-oxononanoate + Acyl-carrier protein + CO2 (R10124, EC 2.3.1.47)
- Pentalenolactone D + 2-Oxoglutarate + Oxygen <=> Pentalenolactone E + Succinate + CO2 + H2O (R10143, EC 1.14.11.36)
- Pentalenolactone E + 2-Oxoglutarate + Oxygen <=> Pentalenolactone F + Succinate + CO2 (R10144, EC 1.14.11.36)
- Pentalenolactone D + 2 2-Oxoglutarate + 2 Oxygen <=> Pentalenolactone F + 2 Succinate + 2 CO2 + H2O (R10145, EC 1.14.11.36)
- 1-Deoxypentalenate + 2-Oxoglutarate + Oxygen <=> 1-Deoxy-11beta-hydroxypentalenate + Succinate + CO2 (R10157, EC 1.14.11.35)
- 3 Malonyl-CoA + Hexanoyl-CoA <=> 3 CoA + 3,5,7-Trioxododecanoyl-CoA + 3 CO2 (R10171, EC 2.3.1.206)
- Octanoyl-CoA + Malonyl-[acyl-carrier protein] <=> 3-Oxodecanoyl-[acp] + CoA + CO2 (R10172, EC 2.3.1.207)
- Malonyl-CoA + 2-Hydroxybenzoyl-CoA <=> 2 CoA + 4-Hydroxycoumarin + CO2 (R10173, EC 2.3.1.208)
- Indolepyruvate + NADPH + H+ + Oxygen <=> Indole-3-acetate + NADP+ + H2O + CO2 (R10181, EC 1.14.13.168)
- 2,5-Furandicarboxylate <=> 2-Furoate + CO2 (R10213)
- 6-Phospho-D-gluconate + NAD+ <=> D-Ribulose 5-phosphate + CO2 + NADH + H+ (R10221, EC 1.1.1.343, 1.1.1.351)
- 2 p-Coumaroyl-CoA + Malonyl-CoA + H2O <=> 3 CoA + Bisdemethoxycurcumin + 2 CO2 (R10233, EC 2.3.1.211)
- p-Coumaroyl-CoA + Malonyl-CoA + H2O <=> 2 CoA + 4-Hydroxycinnamoylmethane + 2 CO2 (R10234, EC 2.3.1.212)
- 5 Malonyl-CoA <=> 5 CoA + 5,7-Dihydroxy-2-methyl-4H-chromen-4-one + 5 CO2 + H2O (R10238, EC 2.3.1.216)
- 7 Malonyl-CoA + Hexanoyl-[acp] <=> 7 CoA + Norsolorinic acid anthrone + Acyl-carrier protein + 7 CO2 + 2 H2O (R10239, EC 2.3.1.221)
- Kanamycin B + 2-Oxoglutarate + Oxygen <=> 2'-Dehydrokanamycin A + Succinate + Ammonia + CO2 (R10312, EC 1.14.11.37)
- O-Methylsterigmatocystin + 2 [Reduced NADPH---hemoprotein reductase] + 2 Oxygen <=> Aflatoxin B1 + 2 [Oxidized NADPH---hemoprotein reductase] + H2O + Methanol + CO2 (R10319, EC 1.14.14.117, 1.14.13.175)
- Dihydro-O-methylsterigmatocystin + 2 [Reduced NADPH---hemoprotein reductase] + 2 Oxygen <=> Aflatoxin B2 + 2 [Oxidized NADPH---hemoprotein reductase] + H2O + Methanol + CO2 (R10320, EC 1.14.14.117, 1.14.13.175)
- 5-Phospho-alpha-D-ribose 1-diphosphate + 4-Aminobenzoate <=> 4-(beta-D-Ribofuranosyl)aniline 5'-phosphate + CO2 + Diphosphate (R10337, EC 2.4.2.54)
- L-Enduracididine + 2-Oxoglutarate + Oxygen <=> (3S)-3-Hydroxy-L-enduracididine + Succinate + CO2 (R10413, EC 1.14.11.40)
- (3S,5S)-Carbapenam-3-carboxylic acid + 2-Oxoglutarate + Oxygen <=> (5R)-Carbapen-2-em-3-carboxylate + Succinate + CO2 + H2O (R10415, EC 1.14.20.3, 1.14.20.-)
- Fumitremorgin B + 2-Oxoglutarate + 2 Oxygen + Reduced acceptor <=> Verruculogen + Succinate + CO2 + H2O + Acceptor (R10445, EC 1.14.11.38)
- L-Asparagine + 2-Oxoglutarate + Oxygen <=> (2S,3S)-3-Hydroxyasparagine + Succinate + CO2 (R10446, EC 1.14.11.39)
- O-Ureido-D-serine + ATP + H2O <=> Cycloserine + CO2 + Ammonia + ADP + Orthophosphate (R10470, EC 6.3.3.5)
- Malonyl-CoA + (S)-1-Pyrroline-5-carboxylate + H2O <=> CoA + (2S,5S)-trans-Carboxymethylproline + CO2 (R10485, EC 2.3.1.226)
- (S)-(2,4-Dichlorophenoxy)propanoate + 2-Oxoglutarate + Oxygen <=> 2,4-Dichlorophenol + Pyruvate + Succinate + CO2 (R10487, EC 1.14.11.43)
- 3-Benzylmalic acid + NAD+ <=> 2-Oxo-4-phenylbutyric acid + CO2 + NADH + H+ (R10502, EC 1.1.1.-)
- (S)-2-Acetolactate + Acceptor <=> Diacetyl + CO2 + Reduced acceptor (R10506)
- 2-Oxo acid + CoA + 2 Oxidized ferredoxin <=> Acyl-CoA + CO2 + 2 Reduced ferredoxin + 2 H+ (R10516, EC 1.2.7.11)
- 7-[(3S)-(3-Amino-3-carboxypropyl)]wyosine in tRNA(Phe) + 2-Oxoglutarate + Oxygen <=> 7-(2-Hydroxy-3-amino-3-carboxypropyl)wyosine in tRNA(Phe) + Succinate + CO2 (R10522, EC 1.14.11.42)
- (S)-2-(4-Chloro-2-methylphenoxy)propanoate + 2-Oxoglutarate + Oxygen <=> 4-Chloro-2-methylphenol + Pyruvate + Succinate + CO2 (R10527, EC 1.14.11.43)
- Carbonyl sulfide + H2O <=> CO2 + Hydrogen sulfide (R10535, EC 3.13.1.5, 3.13.1.7)
- Carbon disulfide + 2 H2O <=> CO2 + 2 Hydrogen sulfide (R10538, EC 3.13.1.5)
- Mecoprop-P + 2-Oxoglutarate + Oxygen <=> 4-Chloro-2-methylphenol + Pyruvate + Succinate + CO2 (R10539, EC 1.14.11.44)
- (R)-(2,4-Dichlorophenoxy)propanoate + 2-Oxoglutarate + Oxygen <=> 2,4-Dichlorophenol + Pyruvate + Succinate + CO2 (R10542, EC 1.14.11.44)
- N1-Methylguanine in tRNA(Phe) + Pyruvate + S-Adenosyl-L-methionine <=> 4-Demethylwyosine in tRNA(Phe) + L-Methionine + 5'-Deoxyadenosine + CO2 + H2O (R10552, EC 4.1.3.44)
- (R)-5-Phosphomevalonate + ATP <=> Isopentenyl phosphate + ADP + Orthophosphate + CO2 (R10561, EC 4.1.1.99)
- 7-[(3S)-3-Amino-3-(methoxycarbonyl)propyl]wyosine in tRNA(Phe) + S-Adenosyl-L-methionine + CO2 <=> Wybutosine in tRNA(Phe) + S-Adenosyl-L-homocysteine (R10587, EC 2.3.1.231)
- 3-Oxodecanoate + Anthraniloyl-CoA <=> CoA + 2-Heptyl-4(1H)-quinolone + CO2 + H2O (R10589, EC 2.3.1.230)
- L-Tyrosine + 2 Oxygen + 2 [Reduced NADPH---hemoprotein reductase] <=> (E)-4-Hydroxyphenylacetaldehyde oxime + 2 [Oxidized NADPH---hemoprotein reductase] + 3 H2O + CO2 (R10671, EC 1.14.14.36)
- Acetyl-CoA + Malonyl-[acyl-carrier protein] <=> Acetoacetyl-[acp] + CoA + CO2 (R10707, EC 2.3.1.180)
- Geranylgeranyl diphosphate + Homogentisate <=> Diphosphate + 6-Geranylgeranyl-2-methylbenzene-1,4-diol + CO2 (R10708, EC 2.5.1.116)
- 4-Amino-5-hydroxymethyl-2-methylpyrimidine diphosphate + 2-(2-Carboxy-4-methylthiazol-5-yl)ethyl phosphate <=> Thiamin monophosphate + Diphosphate + CO2 (R10712, EC 2.5.1.3)
- 2 3-Amino-4-hydroxybenzoate + Acetylcysteine + 2 Oxygen <=> Grixazone B + 4 H2O + CO2 (R10720, EC 1.10.3.15)
- L-Isoleucine + 2-Oxoglutarate + Oxygen <=> (4S)-4-Hydroxy-L-isoleucine + Succinate + CO2 (R10723, EC 1.14.11.45)
- 2-Aminoethylphosphonate + 2-Oxoglutarate + Oxygen <=> (2-Amino-1-hydroxyethyl)phosphonate + Succinate + CO2 (R10724, EC 1.14.11.46)
- OA-6129 A + 2-Oxoglutarate + Oxygen <=> OA-6129 B2 + Succinate + CO2 (R10735, EC 1.14.20.-)
- (5R)-Carbapen-2-em-3-carboxylate + L-Cysteine <=> C20817 + CO2 (R10736)
- 2,3-Dihydrothienamycin + 2-Oxoglutarate + Oxygen <=> Thienamycin + Succinate + CO2 + H2O (R10740, EC 1.14.20.-)
- Epithienamycin F + 2-Oxoglutarate + Oxygen <=> Epithienamycin E + Succinate + CO2 + H2O (R10741, EC 1.14.20.-)
- Epithienamycin E + 2-Oxoglutarate + Oxygen <=> MM 4550 + Succinate + CO2 (R10742, EC 1.14.20.-)
- all-trans-Polyprenyl diphosphate + 1,4-Dihydroxy-2-naphthoate <=> Demethylmenaquinol + Diphosphate + CO2 (R10757, EC 2.5.1.74)
- (R)-Mevalonate 3,5-bisphosphate <=> Isopentenyl phosphate + CO2 + Orthophosphate (R10781, EC 4.1.1.110)
- Formate + Coenzyme F420 <=> CO2 + Reduced coenzyme F420 (R10797, EC 1.17.98.3)
- Very-long-chain acyl-CoA + Malonyl-CoA <=> Very-long-chain 3-oxoacyl-CoA + CO2 + CoA (R10825, EC 2.3.1.199)
- L-Allothreonine + NADP+ <=> Aminoacetone + CO2 + NADPH + H+ (R10852, EC 1.1.1.381)
